Qishen granules inhibit myocardial inflammation injury through regulating arachidonic acid metabolism
Qishen granules inhibit myocardial inflammation injury through regulating arachidonic acid metabolism. Chun Li, et al. Sci Rep. 2016;6:36949. PMC5105076, F8

QSG regulated multiple key molecules, including phospholipases A2 (PLA2), cyclooxygenases (COXs) and lipoxygenases (LOXs), in arachidonic acid metabolism pathway. Moreover, QSG also targeted TNF-α-NFκB and IL-6-JAK2/STAT3 signaling pathways.

Text mining of the figure suggests these Homo sapiens genes: MT-CO1, MT-CO2, STAT3
Text mining of the figure suggests these Mus musculus genes: mt-Co1, mt-Co2, Stat3
